Kinetic measurements of one enzymatic reaction
Bjerkandera adusta: versatile peroxidase (EC 1.11.1.16). Source: A study on reducing substrates of manganese-oxidizing peroxidases from Pleurotus eryngii and Bjerkandera adusta (PMID 9654123).
  - forward direction; rate law Michaelis-Menten; pH 3.5; Vmax 0.0004167 mol s^-1 g^-1, concentration(H2O2) 0.0001 M, Km(2,6-Dimethylhydroquinone) 1e-05 M

Reaction: H2O2 + 2,6-Dimethylhydroquinone <-> 2 H2O + 2,6-Dimethoxybenzoquinone (SABIO-RK)